# alpha-Linolenic acid metabolism
Organism: Homo sapiens
Source: KEGG-PC, pathway

Members (3):
1. ACOX3, B2RWP8, FADS2